Organism: Homo sapiens
EC: 3.1.3.48; 3.1.3.2

Reactions catalysed:
Flavin Mononucleotide + Water => Riboflavin + Phosphate

Function:
Acts on tyrosine phosphorylated proteins, low-MW aryl phosphates and natural and synthetic acyl phosphates. Isoform 3 does not possess phosphatase activity.

Enzyme or complex: Low molecular weight phosphotyrosine protein phosphatase (ACP1, UniProt P24666)